Hallmarks of Metabolic Reprogramming and Their Role in Viral Pathogenesis
Hallmarks of Metabolic Reprogramming and Their Role in Viral Pathogenesis. Charles N. S. Allen, et al. Viruses. 2022 Mar;14(3):602. PMC8955778, F2

Glycolysis and the pentose phosphate pathway in metabolic reprogramming. (A) Upregulated glycolysis in metabolic reprogramming including the transcriptional regulation and increased expression of glucose transporters as well as the consequences of increased glycolysis. (B) Mechanisms leading to pentose phosphate pathway (PPP) upregulation during metabolic reprogramming include both branches and transcriptional regulation of critical enzymes.
